# 1-acyl-sn-glycerol-3-phosphate acyltransferase alpha (1-Acyl-sn-glycerol-3-phosphate acyltransferase alpha, AGPAT1, UniProt Q99943)

Organism: Homo sapiens
EC: 2.3.1.51

## Reactions catalysed
LysoPA(16:0/0:0) => PA(16:0/16:0)
Palmityl-CoA + LysoPA(16:0/0:0) => PA(16:0/16:0) + Coenzyme A
DG(16:0/16:0/0:0) + Palmityl-CoA => TG(16:0/16:0/16:0) + Coenzyme A
Palmityl-CoA => PA(16:0/16:0)
Palmityl-CoA => TG(16:0/16:0/16:0)
LysoPA(16:0/0:0) + Palmityl-CoA => PA(16:0/16:0)
LysoPA(18:0e/0:0) + Arachidonyl-CoA => 1-alkyl-2-acylglycerol 3 phosphate(18:0/20:4) + Coenzyme A

## Function
Converts lysophosphatidic acid (LPA) into phosphatidic acid by incorporating an acyl moiety at the sn-2 position of the glycerol backbone.